Pathway figure: Invasion-related molecules in oral squamous cell carcinoma
Paper: Invasion-Related Factors as Potential Diagnostic and Therapeutic Targets in Oral Squamous Cell Carcinoma—A Review. Samadarani B. S. M. Siriwardena, et al. Int J Mol Sci. 2018 May;19(5):1462. PMC5983574, F1
Text mining of the figure suggests these Homo sapiens genes: CDH2, FGFR1, CDH1, DSG3, MMP2, HGF, GAL, EGFR, CXCL9, CXCR3

Caption: Invasion-related molecules in oral squamous cell carcinoma (OSCC). The figure shows invasion-related cell adhesion molecules and invasion-related molecules in a tumor microenvironment (TME), and a cell signaling pathway in OSCC. Red arrows show upregulation in OSCC. Blue arrows show downregulation in OSCC.
